Pathway figure: Main signaling pathways involved in vasculogenic mimicry
Paper: Vasculogenic mimicry signaling revisited: focus on non-vascular VE-cadherin. Daniel Delgado-Bellido, et al. Mol Cancer. 2017;16:65. PMC5359927, F1
Candidate Homo sapiens genes, from OCR of the figure and alias matching: NODAL, CRIPTO, ALK, WNT5A, EPHA2, MT-CO2, TWIST1, BNIP3, MMP14, MMP2

Caption: Main signaling pathways involved in vasculogenic mimicry. In vascular signaling (purple), VE-cadherin, EphA2 and VEGF lead to proteolytic cleavage of laminin 5 and release of pro-migratory γ2x and γ2’ fragments in the extracellular matrix. Galectin 3 supports the vascular pathway, since it enhances the expression of VE-cadherin. Stem cell signaling (blue), controlled by Notch and Nodal, up-regulates genes for pluripotency and de-differentiation. Hypoxia (green) contributes to all previous pathways by mediating expression of some crucial signaling molecules. Finally, Wnt proteins may promote vasculogenic mimicry through the activation of PKC and PI3K signaling, though it could play a role in tumor suppression in certain cases
